Organism: Lactobacillus sakei subsp. sakei 23K
Source: RegPrecise 3
Regulator type: RNA regulatory element
Size: 1 genes in 1 operons
Method: comparative genomics reconstruction; positions are relative to the first gene's start codon

Regulated operons:
- folT. Element: TCGGAGTAGGGATTA... at -138 (score 83.1). Genes: folT (LSA0348): Substrate-specific component FolT of folate ECF transporter.

Regulon: THF regulon
Biological process: Folate metabolism
Effector: Tetrahydrofolate
Regulator family: RF01831
Regulog: THF - Lactobacillaceae
